ANXA2R (Homo sapiens): relations recorded in Comparative Toxicogenomics Database
Pathway Commons computed the links between genes from records about chemicals. Many just mean that two genes share a chemical or a treatment in the cited papers.

ANXA2R has its state changed by ABCC1 [PMID 12018890, 23052202, 26598702]; AQP9 [PMID 15336539, 16968895, 19100828, 23563754, 25953102, 26598702]; CSF3 [PMID 22940758, 26598702]; SLC2A1 [PMID 17064664, 26598702].
ANXA2R is affected by (+)-catechin [PMID 24763279]; Arsenic Trioxide [PMID 26598702]; aflatoxin B1 [PMID 27153756]; benzo[a]pyrene [PMID 27901495]; nickel atom [PMID 24768652]; niclosamide [PMID 36318118]; temozolomide [PMID 31758290].